EPX
Type: protein
Organism: Homo sapiens
Identifier: P11678
Protein name: Eosinophil peroxidase

Targets:
EPX up-regulates the activity of EPX by post translational modification. PMID 18694936
EPX up-regulates the activity of PRG2 by post translational modification. PMID 18694936
EPX up-regulates the activity of RNASE2 by post translational modification. PMID 18694936
EPX up-regulates the activity of RNASE3 by post translational modification. PMID 18694936